Transcription factor: Notch3 (notch 3)
Species: Mus musculus
Database: TRRUST v2
Content: regulatory links found by sentence-based text mining and checked by hand

Activated targets (4):
- Hes5 (hes family bHLH transcription factor 5): PMID 16365048
- Foxp3 (forkhead box P3): PMID 21508258
- Nrarp (Notch-regulated ankyrin repeat protein): PMID 20960513
- Ptcra (pre T cell antigen receptor alpha): PMID 17332745
